# TRAF5
Type: protein
Organism: Homo sapiens
Identifier: O00463
Protein name: TNF receptor-associated factor 5

Curated causal relations that act on it:
TNFRSF14 (Tumor necrosis factor receptor superfamily member 14) up-regulates the activity of TRAF5 by binding.
  Evidence (PMID 9153189; Homo sapiens): ATAR, a novel tumor necrosis factor receptor family member, signals through TRAF2 and TRAF5 synergistic activation of NF-κB by ATAR and TRAF5 293 cells

TRADD (Tumor necrosis factor receptor type 1-associated DEATH domain protein) up-regulates TRAF5 by binding.
  Evidence (PMID 19632174; Homo sapiens): Upon stimulation of the tumor necrosis factor receptor1 (tnfr1), tnf-receptor-associated death domain (tradd) provides a scaffold for the assembly of complex i at the plasma membrane by binding receptor interacting protein 1 (rip1), tnfreceptor-associated factor 2 ,traf2.

Ub:E2 (complex: E2 conjugating enzyme, Ubiquitin) up-regulates the activity of TRAF5 by ubiquitination.
  Evidence (PMID 34199813; Homo sapiens): The ubiquitination process is mediated sequentially by three classes of enzymes consisting of a Ub-activating enzyme E1, a Ub-conjugating enzyme E2, and a Ub ligase E3. Ub is first activated by E1 in an adenosine 5′-triphosphate (ATP)-dependent manner t